Kinetic measurements of one enzymatic reaction
Mycobacterium tuberculosis: guanosine-3',5'-bis(diphosphate) 3'-diphosphatase (EC 3.1.7.2), relA (P9WHG9). Source: Differential regulation of opposing RelMtb activities by the aminoacylation state of a tRNA.ribosome.mRNA.RelMtb complex (PMID 10995231).
  - forward direction; cofactor Mn2+; rate law Michaelis-Menten; recombinant; pH 8, 30 °C; kcat/Km(Guanosine 3'-diphosphate 5'-triphosphate) 5900 M^-1 s^-1, kcat 2.83 ± 0.33 s^-1, Km(Guanosine 3'-diphosphate 5'-triphosphate) 0.00048 ± 6e-05 M, concentration(unknown compound) 2e-07 M
  - forward direction; activated by tRNA; cofactor Mg2+; rate law Michaelis-Menten; recombinant; pH 8, 30 °C; concentration(unknown compound) 2e-07 M, kcat 1.56 ± 0.24 s^-1, Km(Guanosine 3'-diphosphate 5'-triphosphate) 0.00121 ± 0.00013 M, kcat/Km(Guanosine 3'-diphosphate 5'-triphosphate) 1290 M^-1 s^-1
  - forward direction; activated by tRNA; cofactor Mg2+; rate law Michaelis-Menten; recombinant; pH 8, 30 °C; Km(Guanosine 3'-diphosphate 5'-triphosphate) 0.00061 ± 9e-05 M, concentration(unknown compound) 2e-07 M, kcat/Km(Guanosine 3'-diphosphate 5'-triphosphate) 4280 M^-1 s^-1, kcat 2.61 ± 0.4 s^-1
  - forward direction; activated by tRNA, Ribosome, mRNA; cofactor Mg2+; rate law Michaelis-Menten; recombinant; pH 8, 30 °C; kcat/Km(Guanosine 3'-diphosphate 5'-triphosphate) 990 M^-1 s^-1, concentration(unknown compound) 2e-07 M, kcat 1.41 ± 0.28 s^-1, Km(Guanosine 3'-diphosphate 5'-triphosphate) 0.00142 ± 0.00017 M
  - forward direction; activated by mRNA, Ribosome, tRNA; cofactor Mg2+; rate law Michaelis-Menten; recombinant; pH 8, 30 °C; kcat 2.91 ± 0.38 s^-1, concentration(unknown compound) 2e-07 M, Km(Guanosine 3'-diphosphate 5'-triphosphate) 0.00069 ± 0.00011 M, kcat/Km(Guanosine 3'-diphosphate 5'-triphosphate) 4220 M^-1 s^-1

Reaction: H2O + Guanosine 3'-diphosphate 5'-triphosphate <-> Diphosphate + GTP (SABIO-RK)